Curated chemical-gene interactions, Comparative Toxicogenomics Database
Organism: Mus musculus

Interactions in context:
- APOE gene mutant form results in decreased susceptibility to the compound (PMID 11397713)
- GPX1 gene mutant form results in decreased susceptibility to the compound (PMID 24296279)

Effects on cell and tissue processes:
- the compound results in increased negative regulation of vasoconstriction, in Aorta (PMID 11397713)
- APOE gene mutant form inhibits the reaction [the compound results in increased negative regulation of vasoconstriction], in Aorta (PMID 11397713)
- manganese(III)-tetrakis(4-benzoic acid)porphyrin inhibits the reaction [APOE gene mutant form inhibits the reaction [the compound results in increased negative regulation of vasoconstriction]], in Aorta (PMID 11397713)
- [GPX1 gene mutant form results in decreased susceptibility to the compound] which results in decreased relaxation of vascular associated smooth muscle, in Aorta, Cells, Cultured (PMID 24296279)
- the compound inhibits the reaction [Norepinephrine results in decreased vasodilation], in Kidney, Arteries (PMID 25841777)
- the compound results in increased vasodilation, in Aorta (PMID 22886847)
- 1H-(1,2,4)oxadiazolo(4,3-a)quinoxalin-1-one inhibits the reaction [the compound inhibits the reaction [Norepinephrine results in decreased vasodilation]], in Kidney, Arteries (PMID 25841777)

Compound: 1,1-diethyl-2-hydroxy-2-nitrosohydrazine (MeSH C084012)
